Curated chemical-gene interactions, Comparative Toxicogenomics Database (part 12 of 21)
Organism: Mus musculus

- Acetylcysteine inhibits the reaction [the compound results in increased phosphorylation of MAPK14 protein] (PMID 39260547)
- [the compound co-treated with Diethylhexyl Phthalate co-treated with diethyl phthalate co-treated with diisononyl phthalate co-treated with di-n-octyl phthalate co-treated with Dibutyl Phthalate co-treated with butylbenzyl phthalate co-treated with diisodecyl phthalate] results in increased expression of MAPK14 protein (PMID 37364641)
- 2-(2-amino-3-methoxyphenyl)-4H-1-benzopyran-4-one inhibits the reaction [the compound results in increased phosphorylation of MAPK3 protein] (PMID 28446726)
- [the compound co-treated with Diethylhexyl Phthalate co-treated with Dibutyl Phthalate co-treated with butylbenzyl phthalate co-treated with diethyl phthalate co-treated with di-n-octyl phthalate co-treated with diisodecyl phthalate co-treated with diisononyl phthalate] results in increased expression of MAPK3 protein (PMID 35739755)
- [the compound co-treated with Diethylhexyl Phthalate co-treated with diethyl phthalate co-treated with diisononyl phthalate co-treated with di-n-octyl phthalate co-treated with Dibutyl Phthalate co-treated with butylbenzyl phthalate co-treated with diisodecyl phthalate] results in increased phosphorylation of MAPK3 protein (PMID 37364641)
- the compound inhibits the reaction [Estradiol results in increased phosphorylation of MAPK3 protein] (PMID 20950447)
- the compound inhibits the reaction [Estriol results in increased phosphorylation of MAPK3 protein] (PMID 20950447)
- the compound inhibits the reaction [Estrone results in increased phosphorylation of MAPK3 protein] (PMID 20950447)
- the compound inhibits the reaction [TNFSF11 protein results in increased phosphorylation of and results in increased activity of MAPK3 protein] (PMID 23900028)
- the compound results in increased expression of and affects the phosphorylation of MAPK3 protein (PMID 31011801)
- the compound results in increased phosphorylation of and results in increased activity of MAPK3 protein (PMID 12021184, 24333847)
- [the compound results in increased phosphorylation of and results in increased activity of MAPK3 protein] which results in increased expression of NR4A1 mRNA (PMID 12021184)
- Fulvestrant inhibits the reaction [the compound results in increased activity of MAPK3 protein] (PMID 24495410)
- Fulvestrant inhibits the reaction [the compound results in increased phosphorylation of MAPK3 protein] (PMID 28849599)
- Fulvestrant promotes the reaction [the compound results in increased phosphorylation of MAPK3 protein] (PMID 28446726)
- Ginsenosides inhibits the reaction [the compound results in increased phosphorylation of MAPK3 protein] (PMID 22269103)
- RTKI cpd inhibits the reaction [the compound results in increased phosphorylation of MAPK3 protein] (PMID 28446726)
- U 0126 inhibits the reaction [the compound results in increased phosphorylation of MAPK3 protein] (PMID 22269103)
- W 7 inhibits the reaction [the compound results in increased phosphorylation of MAPK3 protein] (PMID 24905940)
- [the compound co-treated with Tretinoin] results in decreased expression of MATN2 mRNA (PMID 30951980)
- [diethyl phthalate co-treated with Dibutyl Phthalate co-treated with butylbenzyl phthalate co-treated with diisodecyl phthalate co-treated with bis(2-propylheptyl)phthalate co-treated with the compound co-treated with 3,5,6-trichloro-2-pyridinol co-treated with 3-phenoxybenzoic acid co-treated with Dichlorodiphenyl Dichloroethylene] results in decreased expression of MC2R mRNA (PMID 32518293)
- [Dextran Sulfate co-treated with the compound] results in decreased expression of ME1 protein (PMID 35999755)
- [the compound co-treated with Tretinoin] results in increased expression of MEG3 mRNA (PMID 30951980)
- [the compound results in increased susceptibility to Estradiol] which results in decreased expression of MFAP2 mRNA (PMID 27312807)
- Melatonin inhibits the reaction [the compound results in increased expression of MFF protein] (PMID 36549428)
- Melatonin inhibits the reaction [the compound results in decreased expression of MFN1 protein] (PMID 36549428)
- [Tetrachlorodibenzodioxin co-treated with 2,4,5,2',4',5'-hexachlorobiphenyl co-treated with Diethylhexyl Phthalate co-treated with the compound] results in increased expression of MFSD2A mRNA (PMID 28433925)
- [Tetrachlorodibenzodioxin co-treated with 2,4,5,2',4',5'-hexachlorobiphenyl co-treated with Diethylhexyl Phthalate co-treated with the compound] results in increased expression of MGLL mRNA (PMID 28433925)
- [Tetrachlorodibenzodioxin co-treated with 2,4,5,2',4',5'-hexachlorobiphenyl co-treated with Diethylhexyl Phthalate co-treated with the compound] results in increased expression of MIA2 mRNA (PMID 28433925)
- [the compound co-treated with Tretinoin] results in increased expression of MIAT mRNA (PMID 30951980)
- [the compound co-treated with Tretinoin] results in decreased expression of MIF mRNA (PMID 30951980)
- [the compound co-treated with Tretinoin] results in increased expression of MIR124A-1HG mRNA (PMID 30951980)
- MIR192 mRNA inhibits the reaction [the compound results in increased expression of SREBF1 mRNA] (PMID 28483554)
- MIR192 mRNA inhibits the reaction [the compound results in increased expression of SREBF1 protein] (PMID 28483554)
- [NR1H4 gene mutant form affects the susceptibility to the compound] which results in increased expression of MIR196A-1 mRNA (PMID 30245210)
- MIR21A mRNA affects the reaction [the compound results in increased activity of and results in increased phosphorylation of NR3C1 protein] (PMID 26996129)
- MIR21A mRNA inhibits the reaction [the compound results in increased expression of PPARG mRNA] (PMID 26996129)
- MIR21A mRNA inhibits the reaction [the compound results in increased expression of PPARG protein] (PMID 26996129)
- [NR1H4 gene mutant form affects the susceptibility to the compound] which results in increased expression of MIR5125 mRNA (PMID 30245210)
- [the compound co-treated with Tretinoin] affects the expression of MIR686 mRNA (PMID 30951980)
- [the compound co-treated with Tretinoin] results in decreased expression of MIR8114 mRNA (PMID 30951980)
- [rhosin co-treated with the compound] results in decreased phosphorylation of MLC2 protein (PMID 39527977)
- Y 27632 inhibits the reaction [the compound results in increased phosphorylation of MLC2 protein] (PMID 39527977)
- Melatonin inhibits the reaction [the compound results in increased expression of MLKL protein] (PMID 36549428)
- the compound inhibits the reaction [Estradiol results in decreased expression of MMP10 mRNA] (PMID 27312807)
- [potassium bromate co-treated with the compound] affects the expression of MMP15 mRNA (PMID 27082013)
- [XRCC6 gene mutant form results in increased susceptibility to potassium bromate] affects the reaction [[potassium bromate co-treated with the compound] affects the expression of MMP15 mRNA] (PMID 27082013)
- [the compound co-treated with Tretinoin] results in decreased expression of MMP2 mRNA (PMID 30951980)
- the compound results in increased expression of and results in increased activity of MMP2 protein (PMID 25862758)
- [the compound co-treated with Tretinoin] results in decreased expression of MMP23 mRNA (PMID 30951980)
- the compound inhibits the reaction [Estradiol results in decreased expression of MMP3 mRNA] (PMID 27312807)
- the compound results in increased expression of and results in increased secretion of and results in increased activity of MMP9 protein (PMID 28903498)
- [the compound co-treated with Tretinoin] results in increased expression of MOAP1 mRNA (PMID 30951980)
- [the compound co-treated with Dietary Fats] results in decreased expression of MRC1 mRNA (PMID 34749877)
- Acetylcysteine inhibits the reaction [the compound results in increased expression of MSRB1 mRNA] (PMID 36315628)
- [the compound co-treated with Tretinoin] results in decreased expression of MT1 mRNA (PMID 30951980)
- the compound inhibits the reaction [Cadmium results in increased expression of MT1 mRNA] (PMID 11771854)
- the compound inhibits the reaction [Cadmium results in increased expression of MT1 protein] (PMID 11771854)
- Tamoxifen inhibits the reaction [the compound inhibits the reaction [Cadmium results in increased expression of MT1 protein]] (PMID 11771854)
- Melatonin inhibits the reaction [the compound results in decreased expression of MTNR1A protein] (PMID 38440074, 38538260)
- Melatonin inhibits the reaction [the compound results in decreased expression of MTNR1BB protein] (PMID 38538260)
- the compound results in increased expression of and results in increased phosphorylation of MTOR protein (PMID 35357751)
- Acetylcysteine inhibits the reaction [the compound results in increased expression of MTR mRNA] (PMID 36315628)
- [the compound co-treated with Resveratrol co-treated with Corn Oil] results in increased expression of MTR mRNA (PMID 36432690)
- [Dietary Sucrose co-treated with Dietary Fats co-treated with the compound co-treated with Diethylhexyl Phthalate co-treated with Tetrachlorodibenzodioxin co-treated with 2,4,5,2',4',5'-hexachlorobiphenyl] results in increased expression of MTTP mRNA (PMID 30722647)
- the compound inhibits the reaction [Fulvestrant results in increased expression of MUC1 mRNA] (PMID 30061528)
- the compound promotes the reaction [Ovalbumin results in increased expression of MUC5AC mRNA] (PMID 31788436)
- [the compound co-treated with Diethylhexyl Phthalate co-treated with Dibutyl Phthalate co-treated with butylbenzyl phthalate co-treated with diethyl phthalate co-treated with di-n-octyl phthalate co-treated with diisodecyl phthalate co-treated with diisononyl phthalate] results in increased expression of MVD mRNA (PMID 35739755)
- [Tetrachlorodibenzodioxin co-treated with 2,4,5,2',4',5'-hexachlorobiphenyl co-treated with Diethylhexyl Phthalate co-treated with the compound] results in decreased expression of MVD mRNA (PMID 28433925)
- [Tetrachlorodibenzodioxin co-treated with 2,4,5,2',4',5'-hexachlorobiphenyl co-treated with Diethylhexyl Phthalate co-treated with the compound] results in decreased expression of MVK mRNA (PMID 28433925)
- the compound promotes the reaction [Dietary Fats results in increased expression of MYD88 mRNA] (PMID 33265944)
- [XRCC6 gene mutant form results in increased susceptibility to potassium bromate] affects the reaction [the compound affects the expression of MYH1 mRNA] (PMID 27082013)
- [the compound co-treated with Tretinoin] results in decreased expression of MYH11 mRNA (PMID 30951980)
- [XRCC6 gene mutant form results in increased susceptibility to potassium bromate] affects the reaction [the compound affects the expression of MYH2 mRNA] (PMID 27082013)
- [Dextran Sulfate co-treated with the compound] results in decreased expression of MYL6 protein (PMID 35999755)
- [the compound co-treated with Tretinoin] results in decreased expression of MYL9 mRNA (PMID 30951980)
- [Dextran Sulfate co-treated with the compound] results in decreased expression of MYL9 protein (PMID 35999755)
- Mifepristone inhibits the reaction [the compound results in decreased expression of MYLK3 mRNA] (PMID 31566189)
- [the compound co-treated with Tretinoin] results in decreased expression of MYOF mRNA (PMID 30951980)
- [the compound co-treated with Stigmasterol] results in decreased expression of NANOG mRNA (PMID 30245210)
- the compound inhibits the reaction [GW 4064 results in decreased expression of NANOG mRNA] (PMID 30245210)
- the compound binds to and results in decreased activity of NAT2 protein (PMID 18280460)
- [Cholesterol co-treated with Resveratrol] inhibits the reaction [the compound results in decreased expression of NBN protein] (PMID 33239236)
- NBN protein inhibits the reaction [[Cholesterol co-treated with the compound] results in increased expression of NLRP3 protein] (PMID 33239236)
- [the compound co-treated with Diethylhexyl Phthalate co-treated with Dibutyl Phthalate co-treated with butylbenzyl phthalate co-treated with diethyl phthalate co-treated with di-n-octyl phthalate co-treated with diisodecyl phthalate co-treated with diisononyl phthalate] results in increased expression of NCF1 mRNA (PMID 35739755)
- Melatonin inhibits the reaction [the compound results in decreased expression of NDUFB8 protein] (PMID 36549428)
- [XRCC6 gene mutant form results in increased susceptibility to potassium bromate] affects the reaction [the compound affects the expression of NEBL mRNA] (PMID 27082013)
- [Streptozocin co-treated with the compound] results in decreased expression of NEUROD1 mRNA (PMID 29935216)
- 2-(1,3-benzodioxol-5-yl)-N-(5-methyl-4-(1-(2-methylbenzoyl)-2,3-dihydroindol-5-yl)-1,3-thiazol-2-yl)acetamide inhibits the reaction [procyanidin inhibits the reaction [the compound results in decreased expression of NFE2L2 mRNA]] (PMID 39117098)
- [the compound co-treated with Diethylhexyl Phthalate co-treated with diethyl phthalate co-treated with diisononyl phthalate co-treated with di-n-octyl phthalate co-treated with Dibutyl Phthalate co-treated with butylbenzyl phthalate co-treated with diisodecyl phthalate] results in decreased expression of NFE2L2 mRNA (PMID 37364641)
- the compound promotes the reaction [NFE2L2 protein binds to SREBF1 promoter] (PMID 28796629)
- the compound results in decreased expression of and results in decreased localization of NFE2L2 protein (PMID 39117098)
- the compound results in decreased expression of and results in increased methylation of NFE2L2 mRNA (PMID 36451259)
- Centella asiatica extract inhibits the reaction [the compound results in decreased expression of NFE2L2 protein] (PMID 38042274)
- Melatonin inhibits the reaction [the compound results in decreased expression of NFE2L2 protein] (PMID 36549428)
- procyanidin inhibits the reaction [the compound results in decreased expression of and results in decreased localization of NFE2L2 protein] (PMID 39117098)
- procyanidin inhibits the reaction [the compound results in decreased expression of NFE2L2 mRNA] (PMID 39117098)
- the compound inhibits the reaction [Lipopolysaccharides results in increased activity of NFKB1 protein] (PMID 17015962)
- the compound promotes the reaction [Dietary Fats results in increased expression of NFKB1 mRNA] (PMID 33265944)
- 7-oxozeanol inhibits the reaction [the compound results in increased expression of NFKBIA mRNA] (PMID 38701888)
- Acetylcysteine inhibits the reaction [the compound results in decreased expression of NFKBIA protein] (PMID 39260547)
- parthenolide inhibits the reaction [the compound results in increased expression of NFKBIA mRNA] (PMID 38701888)
- PS1145 inhibits the reaction [the compound results in increased expression of NFKBIA mRNA] (PMID 30149043)
- the compound results in increased expression of and results in decreased metabolism of NGF protein (PMID 34655688)
- Melatonin promotes the reaction [the compound results in increased expression of NHEJ1 mRNA] (PMID 36633214)
- 3-(4-methylphenylsulfonyl)-2-propenenitrile inhibits the reaction [the compound results in increased expression of NLRP3 protein] (PMID 39260547)
- Acetylcysteine inhibits the reaction [the compound results in increased expression of NLRP3 protein] (PMID 39260547)
- [the compound co-treated with Dietary Fats] results in increased expression of NLRP3 protein (PMID 33265944)
- the compound promotes the reaction [Dietary Fats results in increased expression of NLRP3 mRNA] (PMID 33265944)
- [Cholesterol co-treated with the compound] results in increased expression of NLRP3 protein (PMID 33239236)
- NLRP3 protein promotes the reaction [the compound results in decreased expression of PPARGC1A protein] (PMID 39260547)
- NLRP3 protein promotes the reaction [the compound results in decreased expression of SIRT1 protein] (PMID 39260547)
- Resveratrol inhibits the reaction [[Cholesterol co-treated with the compound] results in increased expression of NLRP3 protein] (PMID 33239236)
- [Tetrachlorodibenzodioxin co-treated with 2,4,5,2',4',5'-hexachlorobiphenyl co-treated with Diethylhexyl Phthalate co-treated with the compound] results in increased expression of NOCT mRNA (PMID 28433925)
- Acetylcysteine inhibits the reaction [the compound results in increased expression of NOS2 protein] (PMID 39260547)
- [the compound co-treated with Dietary Fats] results in increased activity of NOS2 protein (PMID 34749877)
- [the compound co-treated with Streptozocin] results in decreased expression of NOS2 protein (PMID 29935216)
- the compound inhibits the reaction [[lipopolysaccharide, Escherichia coli O111 B4 results in increased expression of NOS2 mRNA] which results in increased chemical synthesis of Nitric Oxide] (PMID 12860292)
- Fulvestrant inhibits the reaction [the compound inhibits the reaction [lipopolysaccharide, Escherichia coli O111 B4 results in increased expression of NOS2 mRNA]] (PMID 12860292)
- [Streptozocin co-treated with the compound] results in increased expression of NOS2 mRNA (PMID 29935216)
- Melatonin inhibits the reaction [the compound results in increased expression of NOX1 mRNA] (PMID 36633214)
- Acetylcysteine inhibits the reaction [the compound results in increased expression of NOX4 protein] (PMID 39260547)
- Melatonin inhibits the reaction [the compound results in increased expression of NOX4 mRNA] (PMID 36633214)
- [Tetrachlorodibenzodioxin co-treated with 2,4,5,2',4',5'-hexachlorobiphenyl co-treated with Diethylhexyl Phthalate co-treated with the compound] results in increased expression of NPC1 mRNA (PMID 28433925)
- Curcumin inhibits the reaction [the compound results in increased expression of NPC1L1 protein] (PMID 37701206)
- [Dietary Sucrose co-treated with Dietary Fats co-treated with the compound co-treated with Diethylhexyl Phthalate co-treated with Tetrachlorodibenzodioxin co-treated with 2,4,5,2',4',5'-hexachlorobiphenyl] results in decreased expression of NPC1L1 mRNA (PMID 30722647)
- [the compound co-treated with Tretinoin] results in decreased expression of NPR3 mRNA (PMID 30951980)
- [XRCC6 gene mutant form results in increased susceptibility to potassium bromate] affects the reaction [the compound affects the expression of NPR3 mRNA] (PMID 27082013)
- 4-(2-phenyl-5,7-bis(trifluoromethyl)pyrazolo(1,5-a)pyrimidin-3-yl)phenol affects the reaction [the compound affects the expression of NPY mRNA] (PMID 32960947)
- 4-(6-bromo-1,3-benzodioxol-5-yl)-3a,4,5,9b-3H-cyclopenta(c)quinoline affects the reaction [the compound affects the expression of NPY mRNA] (PMID 32960947)
- Acetylcysteine affects the reaction [the compound affects the expression of NPY mRNA] (PMID 32960947)
- dorsomorphin affects the reaction [the compound affects the expression of NPY mRNA] (PMID 32960947)
- Masoprocol affects the reaction [the compound affects the expression of NPY mRNA] (PMID 32960947)
- PS1145 affects the reaction [the compound affects the expression of NPY mRNA] (PMID 32960947)
- pyrazolanthrone affects the reaction [the compound affects the expression of NPY mRNA] (PMID 32960947)
- ursodoxicoltaurine affects the reaction [the compound affects the expression of NPY mRNA] (PMID 32960947)
- Vitamin B 12 affects the reaction [the compound affects the expression of NPY mRNA] (PMID 32960947)
- Vitamin B 6 affects the reaction [the compound affects the expression of NPY mRNA] (PMID 32960947)
- 2-(1,3-benzodioxol-5-yl)-N-(5-methyl-4-(1-(2-methylbenzoyl)-2,3-dihydroindol-5-yl)-1,3-thiazol-2-yl)acetamide inhibits the reaction [procyanidin inhibits the reaction [the compound results in decreased expression of NQO1 mRNA]] (PMID 39117098)
- Melatonin inhibits the reaction [the compound results in decreased expression of NQO1 protein] (PMID 36549428)
- procyanidin inhibits the reaction [the compound results in decreased expression of NQO1 mRNA] (PMID 39117098)
- procyanidin inhibits the reaction [the compound results in decreased expression of NQO1 protein] (PMID 39117098)
- [Tetrachlorodibenzodioxin co-treated with the compound co-treated with 2,4,5,2',4',5'-hexachlorobiphenyl co-treated with Diethylhexyl Phthalate co-treated with Dietary Fats] results in decreased expression of NQO1 mRNA (PMID 23756648)
- [Tetrachlorodibenzodioxin co-treated with 2,4,5,2',4',5'-hexachlorobiphenyl co-treated with Diethylhexyl Phthalate co-treated with the compound] results in decreased expression of NQO2 mRNA (PMID 28433925)
- [the compound co-treated with Stigmasterol] results in increased expression of NR0B1 mRNA (PMID 30245210)
- NR1H4 gene mutant form inhibits the reaction [[the compound co-treated with Stigmasterol] results in increased expression of NR0B1 mRNA] (PMID 30245210)
- [Vancomycin co-treated with Metronidazole co-treated with Ampicillin co-treated with Neomycin] inhibits the reaction [the compound results in decreased expression of NR0B2 protein] (PMID 37211107)
- SR9009 inhibits the reaction [the compound results in decreased expression of NR1D1 protein] (PMID 33297044)
- [Tetrachlorodibenzodioxin co-treated with 2,4,5,2',4',5'-hexachlorobiphenyl co-treated with Diethylhexyl Phthalate co-treated with the compound] results in decreased expression of NR1D1 mRNA (PMID 28433925)
- [Tetrachlorodibenzodioxin co-treated with 2,4,5,2',4',5'-hexachlorobiphenyl co-treated with Diethylhexyl Phthalate co-treated with the compound] results in increased expression of NR1D1 mRNA (PMID 32784060)
- [Tetrachlorodibenzodioxin co-treated with 2,4,5,2',4',5'-hexachlorobiphenyl co-treated with Diethylhexyl Phthalate co-treated with the compound] results in increased expression of NR1D2 mRNA (PMID 28433925)
- [Tetrachlorodibenzodioxin co-treated with the compound co-treated with 2,4,5,2',4',5'-hexachlorobiphenyl co-treated with Diethylhexyl Phthalate] inhibits the reaction [Dietary Fats results in increased expression of NR1H2 mRNA] (PMID 23756648)
- Curcumin inhibits the reaction [the compound results in increased expression of NR1H3 mRNA] (PMID 37701206)
- Curcumin inhibits the reaction [the compound results in increased expression of NR1H3 protein] (PMID 37701206)
- [Tetrachlorodibenzodioxin co-treated with the compound co-treated with 2,4,5,2',4',5'-hexachlorobiphenyl co-treated with Diethylhexyl Phthalate co-treated with Dietary Fats] results in increased expression of NR1H3 mRNA (PMID 23756648)
- [the compound co-treated with Stigmasterol] results in decreased expression of NR1H4 mRNA (PMID 30245210)
- Fulvestrant inhibits the reaction [the compound results in decreased expression of NR1H4 mRNA] (PMID 30245210)
- NR1H4 gene mutant form affects the susceptibility to the compound (PMID 30245210)
- [NR1H4 gene mutant form affects the susceptibility to the compound] which results in decreased expression of PRSS56 mRNA (PMID 30245210)
- [NR1H4 gene mutant form affects the susceptibility to the compound] which results in decreased expression of STK19-PS1 mRNA (PMID 30245210)
- [NR1H4 gene mutant form affects the susceptibility to the compound] which results in decreased expression of VPS52 mRNA (PMID 30245210)
- [NR1H4 gene mutant form affects the susceptibility to the compound] which results in increased expression of UCP1 mRNA (PMID 30245210)
- NR1H4 gene mutant form inhibits the reaction [[the compound co-treated with Stigmasterol] results in decreased expression of ZBTB16 mRNA] (PMID 30245210)
- [Tetrachlorodibenzodioxin co-treated with 2,4,5,2',4',5'-hexachlorobiphenyl co-treated with Diethylhexyl Phthalate co-treated with the compound] results in increased expression of NR1H4 mRNA (PMID 28433925)
- [Vancomycin co-treated with Metronidazole co-treated with Ampicillin co-treated with Neomycin] inhibits the reaction [the compound results in decreased expression of NR1H4 protein] (PMID 37211107)
- [the compound co-treated with Tetrachlorodibenzodioxin co-treated with 2,4,5,2',4',5'-hexachlorobiphenyl co-treated with Diethylhexyl Phthalate] affects the reaction [[Dietary Fats co-treated with Sucrose] affects the expression of NR1I2 mRNA] (PMID 25909471)
- NR1I2 protein results in increased susceptibility to the compound (PMID 24755147)
- the compound binds to and results in increased activity of NR1I3 protein (PMID 18832183)
- the compound inhibits the reaction [Androstane-3,17-diol binds to and results in decreased activity of NR1I3 protein] (PMID 18832183)
- [Tetrachlorodibenzodioxin co-treated with 2,4,5,2',4',5'-hexachlorobiphenyl co-treated with Diethylhexyl Phthalate co-treated with the compound] results in increased expression of NR1I3 mRNA (PMID 28433925)
- the compound results in increased activity of and results in increased phosphorylation of NR3C1 protein (PMID 26996129)
- [diethyl phthalate co-treated with Dibutyl Phthalate co-treated with butylbenzyl phthalate co-treated with diisodecyl phthalate co-treated with bis(2-propylheptyl)phthalate co-treated with the compound co-treated with 3,5,6-trichloro-2-pyridinol co-treated with 3-phenoxybenzoic acid co-treated with Dichlorodiphenyl Dichloroethylene] affects the expression of NR3C1 mRNA (PMID 32518293)
- [Tetrachlorodibenzodioxin co-treated with 2,4,5,2',4',5'-hexachlorobiphenyl co-treated with Diethylhexyl Phthalate co-treated with the compound] results in decreased expression of NR3C1 mRNA (PMID 32784060)
- [diethyl phthalate co-treated with Dibutyl Phthalate co-treated with butylbenzyl phthalate co-treated with diisodecyl phthalate co-treated with bis(2-propylheptyl)phthalate co-treated with the compound co-treated with 3,5,6-trichloro-2-pyridinol co-treated with 3-phenoxybenzoic acid co-treated with Dichlorodiphenyl Dichloroethylene] results in decreased expression of NR3C2 mRNA (PMID 32518293)
- [Tetrachlorodibenzodioxin co-treated with 2,4,5,2',4',5'-hexachlorobiphenyl co-treated with Diethylhexyl Phthalate co-treated with the compound] affects the expression of NR3C2 mRNA (PMID 32784060)
- [Tetrachlorodibenzodioxin co-treated with 2,4,5,2',4',5'-hexachlorobiphenyl co-treated with Diethylhexyl Phthalate co-treated with the compound] results in decreased expression of NR3C2 (PMID 32784060)
- 2-(2-amino-3-methoxyphenyl)-4H-1-benzopyran-4-one inhibits the reaction [the compound results in increased expression of NR4A1 mRNA] (PMID 12021184)
- N-(2-(4-bromocinnamylamino)ethyl)-5-isoquinolinesulfonamide inhibits the reaction [the compound results in increased expression of NR4A1 mRNA] (PMID 12021184)
- NR4A1 protein mutant form inhibits the reaction [the compound results in increased abundance of Progesterone] (PMID 12021184)
- NR4A1 protein promotes the reaction [the compound results in increased abundance of Progesterone] (PMID 12021184)
- [Tetrachlorodibenzodioxin co-treated with 2,4,5,2',4',5'-hexachlorobiphenyl co-treated with Diethylhexyl Phthalate co-treated with the compound] results in decreased expression of NSDHL mRNA (PMID 28433925)
- Melatonin inhibits the reaction [the compound results in decreased expression of NTHL1 mRNA] (PMID 36633214)
- [Dextran Sulfate co-treated with the compound] results in decreased expression of NUCB1 protein (PMID 35999755)
- [the compound co-treated with Tretinoin] results in decreased expression of NUPR1 mRNA (PMID 30951980)
- [the compound co-treated with Tretinoin] results in decreased expression of OAZ1 mRNA (PMID 30951980)
- [Dextran Sulfate co-treated with the compound] results in increased expression of OBP1A protein (PMID 35999755)
- 4-methyl-N1-(3-phenylpropyl)benzene-1,2-diamine inhibits the reaction [the compound results in decreased expression of OCLN mRNA] (PMID 33485121)
- Acetylcysteine inhibits the reaction [the compound results in decreased expression of OCLN mRNA] (PMID 33485121)
- benzyloxycarbonylvalyl-alanyl-aspartyl fluoromethyl ketone inhibits the reaction [the compound results in decreased expression of OCLN mRNA] (PMID 33485121)
- [the compound co-treated with Diethylhexyl Phthalate co-treated with diethyl phthalate co-treated with diisononyl phthalate co-treated with di-n-octyl phthalate co-treated with Dibutyl Phthalate co-treated with butylbenzyl phthalate co-treated with diisodecyl phthalate] results in decreased expression of OCLN protein (PMID 37364641)
- the compound inhibits the reaction [Cesium-137 results in increased activity of OGA protein] (PMID 29477810)
- Melatonin inhibits the reaction [the compound results in decreased expression of OGG1 mRNA] (PMID 36633214)
- Melatonin inhibits the reaction [the compound results in decreased expression of OPA1 protein] (PMID 36549428)
- [Tetrachlorodibenzodioxin co-treated with 2,4,5,2',4',5'-hexachlorobiphenyl co-treated with Diethylhexyl Phthalate co-treated with the compound] results in increased expression of OSBPL5 mRNA (PMID 28433925)
- [the compound co-treated with Tretinoin] results in decreased expression of OSMR mRNA (PMID 30951980)
- [XRCC6 gene mutant form results in increased susceptibility to potassium bromate] affects the reaction [the compound affects the expression of OSTN mRNA] (PMID 27082013)
- [Dextran Sulfate co-treated with the compound] results in decreased expression of OVGP1 protein (PMID 35999755)
- [diethyl phthalate co-treated with Dibutyl Phthalate co-treated with butylbenzyl phthalate co-treated with diisodecyl phthalate co-treated with bis(2-propylheptyl)phthalate co-treated with the compound co-treated with 3,5,6-trichloro-2-pyridinol co-treated with 3-phenoxybenzoic acid co-treated with Dichlorodiphenyl Dichloroethylene] results in increased expression of OXT mRNA (PMID 32518293)
- [diethyl phthalate co-treated with Dibutyl Phthalate co-treated with butylbenzyl phthalate co-treated with diisodecyl phthalate co-treated with bis(2-propylheptyl)phthalate co-treated with the compound co-treated with 3,5,6-trichloro-2-pyridinol co-treated with 3-phenoxybenzoic acid co-treated with Dichlorodiphenyl Dichloroethylene] results in increased expression of OXTR mRNA (PMID 32518293)

Compound: bisphenol A (MeSH C006780)
